Reaction: L-leucyl-tRNA(Leu):[protein] N-terminal L-glutamate leucyltransferase
KEGG reaction R11547

Equation
L-Leucyl-tRNA + L-Glutamyl-protein <=> tRNA(Leu) + L-Leucyl-L-glutamyl-protein

Compounds
tRNA(Leu) (C01645)
L-Leucyl-tRNA (C02047, C21H32N6O11PR(C5H8O6PR)n)
L-Leucyl-L-glutamyl-protein (C21455, C13H22N3O6R(C2H2NOR)n)
L-Glutamyl-protein (C21456, C7H11N2O5R(C2H2NOR)n)

Substrate-product pairs
L-Leucyl-L-glutamyl-protein / L-Glutamyl-protein (RC00064)

Enzymes
aspartate/glutamate leucyltransferase (EC 2.3.2.29)

Orthologs
leucyl-tRNA---protein transferase (bpt, K21420)
